NMNAT1 (Homo sapiens): relations recorded in HumanCyc
Pathway Commons derived these pairs by rule from the database's reactions. Any PMIDs belong to those reactions, and may not test the pair.

NMNAT1 catalyses a step that follows the step catalysed by NAPRT [PMID 11027696].
NMNAT1 catalyses a step that precedes the step catalysed by BST1 [PMID 11027696]; CD38 [PMID 8253715, 11027696]; LHPP [PMID 11027696]; NADK [PMID 11027696, 11594753]; NNT [PMID 1067423, 11027696]; NUDT5 [PMID 11027696, 27257257]; PPA1 [PMID 11027696]; PPA2 [PMID 11027696]; PRUNE1 [PMID 11027696]; UCKL1 [PMID 11027696].